Relations of Homo sapiens CNTN6 in Comparative Toxicogenomics Database, through Pathway Commons
Gene-to-gene relations here were derived automatically, often by joining two papers through a shared chemical. They need not mean that one gene acts on the other.

CNTN6 has its expression controlled by NOG [PMID 27188386].
CNTN6 is affected by 4,4'-sulfonyldiphenol [PMID 33476716]; CGP 52608 [PMID 28238834]; Zinc deficiency [PMID 16979875]; aflatoxin B1 [PMID 27153756]; all-trans-retinoic acid [PMID 21934132]; aristolochic acid A [PMID 33212167]; benzo[a]pyrene [PMID 27901495, 30157460]; dorsomorphin [PMID 27188386]; folic acid [PMID 21867686, 25629700]; phenylmercury acetate [PMID 26272509, 27188386]; phorbol 13-acetate 12-myristate [PMID 16979875]; trichostatin A [PMID 24935251]; valproic acid [PMID 23179753, 24896083, 27188386].
CNTN6 is in a complex with RORA.